Type: chemical
Organism: Homo sapiens

Targets:
- [this chemical] down-regulates the activity of HRH1 by chemical inhibition. PMID 18446005

Regulator: Oxatomide
Identifier: CHEBI:31943